D-Proline + L-Glutamine <=> Linatine
KEGG reaction R02895

Equation
D-Proline + L-Glutamine <=> Linatine

Compounds
L-Glutamine (C00064, C5H10N2O3)
D-Proline (C00763, C5H9NO2)
Linatine (C05939, C10H17N3O5)

Substrate-product pairs
L-Glutamine / Linatine (RC01794)
D-Proline / Linatine (RC01852)

Pathways
D-Amino acid metabolism (map00470)

Comment
unclear reaction
incomplete reaction
